ECM2 (Homo sapiens): relations recorded in Comparative Toxicogenomics Database
Gene-to-gene relations here were derived automatically, often by joining two papers through a shared chemical. They need not mean that one gene acts on the other.

ECM2 has its expression controlled by INS [PMID 28628672].
ECM2 is affected by 3-isobutyl-1-methyl-7H-xanthine [PMID 28628672]; 4,4'-sulfonyldiphenol [PMID 30616060]; Copper [PMID 20971185]; Lactic Acid [PMID 30851411]; O-methyleugenol [PMID 32234424]; Selenium [PMID 19244175]; T-2 toxin [PMID 31299295, 31863870]; aflatoxin B1 [PMID 20106945, 22100608, 27153756]; avobenzone [PMID 31016361]; benzo[a]pyrene [PMID 32234424]; bis(2-ethylhexyl) phthalate [PMID 31163220]; bisphenol A [PMID 28628672]; carmustine [PMID 15980968]; cyclosporin A [PMID 20106945, 22147139, 27989131]; dexamethasone [PMID 28628672]; doxorubicin [PMID 29803840]; entinostat [PMID 27188386]; formaldehyde [PMID 23649840, 27664576]; hydroquinone [PMID 31256213]; indometacin [PMID 28628672]; nickel atom [PMID 25583101]; paracetamol [PMID 29067470]; rotenone [PMID 29955902]; silicon dioxide [PMID 25895662]; sodium arsenite [PMID 29301061, 29361514, 34032870].
ECM2 is affected by valproic acid [PMID 29154799].